Reaction: losartan [side 1] + H(+) [side 2] + ADP [side 2] + phosphate [side 2] = losartan [side 2] + ATP [side 2] + H2O [side 2]
Mass and charge balanced. Transport between compartments.

The same reaction in each source database:
- BiGG: ADP C10H12N5O10P2 [cytosol] + H+ [cytosol] + Phosphate [cytosol] + Losartan [extracellular] = ATP C10H12N5O13P3 [cytosol] + H2O H2O [cytosol] + Losartan [cytosol]
- VMH: Water [cytosol] + ATP [cytosol] + Losartan [cytosol] => h [cytosol] + ADP [cytosol] + hydrogenphosphate [cytosol] + Losartan [extracellular]

Names: Efflux of losartan by P-gp from the enterocytes into lumen

Source identifiers: BiGG LSTNtu, VMH LSTNtu
MetaNetX MNXR159469
